AMP biosynthesis via salvage pathway in Escherichia coli (strain SMS-3-5 / SECEC)

Class: Purine metabolism

Sub-pathway: AMP from ADP
Step 1 of 1: Adenylate kinase, gene adk (EcSMS35_0518), UniProt B1LJN2, EC 2.7.4.3
  AMP + ATP = 2 ADP [RHEA:12973]
  Location: Cytoplasm
  Evidence for the pathway: by sequence model

Sub-pathway: AMP from adenine
Step 1 of 1: Adenine phosphoribosyltransferase, gene apt (EcSMS35_0512), UniProt B1LJM6, EC 2.4.2.7
  AMP + diphosphate = 5-phospho-alpha-D-ribose 1-diphosphate + adenine [RHEA:16609]
  Location: Cytoplasm
  Function: Catalyzes a salvage reaction resulting in the formation of AMP, that is energically less costly than de novo synthesis.
  Evidence for the pathway: by sequence model
